Relations of Homo sapiens ZSCAN29 in Comparative Toxicogenomics Database, through Pathway Commons
Gene-to-gene relations here were derived automatically, often by joining two papers through a shared chemical. They need not mean that one gene acts on the other.

ZSCAN29 is affected by 2,3,7,8-tetrachlorodibenzodioxine [PMID 29704546]; CGP 52608 [PMID 28238834]; CH-223191 [PMID 29704546]; FR900359 [PMID 37730182]; Lactic Acid [PMID 30851411]; acrolein [PMID 32699268]; alpha-pinene [PMID 32699268]; avobenzone [PMID 31016361]; benzo[a]pyrene [PMID 26238291]; benzo[a]pyrene diol epoxide I [PMID 20018196]; bisphenol A [PMID 25047013]; butanal [PMID 26079696]; cadmium atom [PMID 35301059]; copper(II) sulfate [PMID 19549813]; gold molecular entity [PMID 34973136]; ozone [PMID 32699268, 35430440]; phenobarbital [PMID 19159669]; sodium arsenite [PMID 34032870]; sunitinib [PMID 31533062]; temozolomide [PMID 31758290]; testosterone [PMID 33359661]; urethane [PMID 28818685]; valproic acid [PMID 17292431, 25979313, 29154799]; volatile organic compound [PMID 32699268].
ZSCAN29 is in a complex with RORA.